L-histidine biosynthesis in Shewanella woodyi (strain ATCC 51908 / MS32)

Class: Amino-acid biosynthesis

Sub-pathway: L-histidine from 5-phospho-alpha-D-ribose 1-diphosphate
Step 1 of 9: ATP phosphoribosyltransferase, gene hisG (Swoo_2092), UniProt B1KRG9, EC 2.4.2.17
  1-(5-phospho-beta-D-ribosyl)-ATP + diphosphate = 5-phospho-alpha-D-ribose 1-diphosphate + ATP [RHEA:18473]
  Cofactors: Mg(2+)
  Regulation: Feedback inhibited by histidine.
  Location: Cytoplasm
  Evidence for the pathway: by sequence model
Step 4 of 9: 1-(5-phosphoribosyl)-5-[(5-phosphoribosylamino)methylideneamino] imidazole-4-carboxamide isomerase, gene hisA (Swoo_2087), UniProt B1KRG4, EC 5.3.1.16
  1-(5-phospho-beta-D-ribosyl)-5-[(5-phospho-beta-D-ribosylamino)methylideneamino]imidazole-4-carboxamide = 5-[(5-phospho-1-deoxy-D-ribulos-1-ylimino)methylamino]-1-(5-phospho-beta-D-ribosyl)imidazole-4-carboxamide [RHEA:15469]
  Location: Cytoplasm
  Evidence for the pathway: by sequence model
Step 5 of 9: Imidazole glycerol phosphate synthase subunit HisF, gene hisF (Swoo_2082), UniProt B1KRF9, EC 4.3.2.10
  5-[(5-phospho-1-deoxy-D-ribulos-1-ylimino)methylamino]-1-(5-phospho-beta-D-ribosyl)imidazole-4-carboxamide + L-glutamine = D-erythro-1-(imidazol-4-yl)glycerol 3-phosphate + 5-amino-1-(5-phospho-beta-D-ribosyl)imidazole-4-carboxamide + L-glutamate + H(+) [RHEA:24793]
  Location: Cytoplasm
  Function: IGPS catalyzes the conversion of PRFAR and glutamine to IGP, AICAR and glutamate. The HisF subunit catalyzes the cyclization activity that produces IGP and AICAR from PRFAR using the ammonia provided by the HisH subunit.
  Evidence for the pathway: by sequence model
